3-dehydroquinic acid
Oryzias latipes, Comparative Toxicogenomics Database, MeSH C474477

Effects on cell and tissue processes:
- [bisphenol A affects carboxylic acid metabolic process] which results in increased abundance of 3-dehydroquinic acid, in Ovary (PMID 37581432)
